Ethanolamine degradation in Pseudomonas fluorescens (strain Pf0-1)

Class: Amine and polyamine degradation

Member: Ethanolamine ammonia-lyase small subunit, gene eutC (Pfl01_4992), UniProt Q3K675, EC 4.3.1.7
  ethanolamine = acetaldehyde + NH4(+) [RHEA:15313]
  Cofactors: adenosylcob(III)alamin
  Location: Bacterial microcompartment
  Function: Catalyzes the deamination of various vicinal amino-alcohols to oxo compounds. Allows this organism to utilize ethanolamine as the sole source of nitrogen and carbon in the presence of external vitamin B12.
  Evidence for the pathway: by sequence model
